MNXR203558: reaction in the MetaNetX namespace

Reaction: holo-[peptidyl-carrier protein] (MNXM1090317) + (4aR,6S,7R)-2-(adenosyl(5')diphospho(5)ribosyl)-6-hydroxy-7-acetamidosulfomoyl-4-carbamoyl-4a,5,6,7-tetrahydro-2H-cyclopenta[c]pyridine-7-carboxylate (MNXM1412127) = (4aR,6S,7R)-2-(adenosyl(5')diphospho(5)ribosyl)-6-hydroxy-7-amino-4-carbamoyl-4a,5,6,7-tetrahydro-2H-cyclopenta[c]pyridine-7-carboxylate (MNXM1412125) + 2-sulfamoylacetyl-[peptidyl-carrier protein] (MNXM1563506)
Not balanced or not checked.
Compounds:
- holo-[peptidyl-carrier protein] (MNXM1090317; rheaG:11480)
- (4aR,6S,7R)-2-(adenosyl(5')diphospho(5)ribosyl)-6-hydroxy-7-acetamidosulfomoyl-4-carbamoyl-4a,5,6,7-tetrahydro-2H-cyclopenta[c]pyridine-7-carboxylate (MNXM1412127; chebi:232312), C27H34N9O20P2S, charge -3, SMILES NC(=O)C1=CN([C@@H]2O[C@H](COP(=O)([O-])OP(=O)([O-])OC[C@H]3O[C@@H](N4C=NC5=C4N=CN=C5N)[C@H](O)[C@@H]3O)[C@@H](O)[C@H]2O)C=C2[C@H]1C[C@H](O)[C@@]2(NC(=O)CS(N)(=O)=O)C(=O)[O-]
- (4aR,6S,7R)-2-(adenosyl(5')diphospho(5)ribosyl)-6-hydroxy-7-amino-4-carbamoyl-4a,5,6,7-tetrahydro-2H-cyclopenta[c]pyridine-7-carboxylate (MNXM1412125; chebi:232309), C25H32N8O17P2, charge -2, SMILES NC(=O)C1=CN([C@@H]2O[C@H](COP(=O)([O-])OP(=O)([O-])OC[C@H]3O[C@@H](N4C=NC5=C4N=CN=C5N)[C@H](O)[C@@H]3O)[C@@H](O)[C@H]2O)C=C2[C@H]1C[C@H](O)[C@@]2([NH3+])C(=O)[O-]
- 2-sulfamoylacetyl-[peptidyl-carrier protein] (MNXM1563506; rheaG:19877)

The same reaction in each source database:
- Rhea 82375: 2-sulfamoylacetyl-[peptidyl-carrier protein] + (4aR,6S,7R)-2-(adenosyl(5')diphospho(5)ribosyl)-6-hydroxy-7-amino-4-carbamoyl-4a,5,6,7-tetrahydro-2H-cyclopenta[c]pyridine-7-carboxylate = (4aR,6S,7R)-2-(adenosyl(5')diphospho(5)ribosyl)-6-hydroxy-7-acetamidosulfomoyl-4-carbamoyl-4a,5,6,7-tetrahydro-2H-cyclopenta[c]pyridine-7-carboxylate + holo-[peptidyl-carrier protein] + H(+)
